Neurl3: innate immunity interactions
Curated in InnateDB. Organism: Mus musculus.

Neurl3 interacts with Tal1 (physical association; Neurl3 dna). chromatin immunoprecipitation assay, hematopoietic progenitor cell, hematopoietic cell line, PMID 19346495